C3 acid pathway: steps and enzymes across species

Class: Photosynthesis. Curated in 6 organisms.

Members:
- Phosphoenolpyruvate carboxylase 2 (EC 4.1.1.31), 3 proteins: oxaloacetate + phosphate = phosphoenolpyruvate + hydrogencarbonate
- Phosphoenolpyruvate carboxylase (EC 4.1.1.31), 2 proteins: oxaloacetate + phosphate = phosphoenolpyruvate + hydrogencarbonate
- NADP-dependent malic enzyme, chloroplastic (EC 1.1.1.40), 1 protein: (S)-malate + NADP(+) = pyruvate + CO2 + NADPH; oxaloacetate + H(+) = pyruvate + CO2
- Phosphoenolpyruvate carboxylase 1 (EC 4.1.1.31), 1 protein: oxaloacetate + phosphate = phosphoenolpyruvate + hydrogencarbonate
- NADP-dependent malic enzyme 4, chloroplastic (EC 1.1.1.40), 1 protein: (S)-malate + NADP(+) = pyruvate + CO2 + NADPH; oxaloacetate + H(+) = pyruvate + CO2
